Simplified scheme of chlorophyll metabolic pathway in angiosperms. Gene abbreviations are given in Table 1S
Relative importance of chlorophyll metabolic genes for light-induced greening of potato tubers. S. Tanios, et al. Photosynthetica. 2025;63(1). PMC12012421, F1

A simplified scheme of chlorophyll metabolic pathway in angiosperms. Gene abbreviations are given in Table 1S

Candidate Homo sapiens genes, from OCR of the figure and alias matching: F8, GNAS, GNAL, F9, CRX, RPGR, POR, VDAC2, CXADR, ENO1, SMOX, PAOX, IK, DYRK3
